NosN, Radical SAM enzyme (MITE MITE0000256; uniprot C6FX53, genpept ACR48343.1)

Organism: Streptomyces actuosus
Cluster: nosiheptide (MIBiG BGC0000610)
Cofactors: SAM, FeS
Current knowledge indicates that the full leader peptide is required for substrate recognition by the enzyme.

Reaction 1: cyclization, methylation. Completion of 19-membered side ring system in nascent nosiheptide by C1 unit introduction and conjugation with Glu.
  C=C(NC(=O)C(=C)NC(=O)c1csc(C(=C)NC(=O)c2csc(C(CSC(=O)c3[nH]c4ccccc4c3C)NC(=O)c3csc(C(CCC(=O)O)NC(=O)c4csc(C(=CC)NC(=O)C(NC(=O)c5csc(C(=C)NC(=O)C(C)NC(=O)C(CO)NC(=O)C(CCSC)NC(=O)C(NC(=O)C(CCCCN)NC(=O)C(C)NC(=O)C(NC(=O)C(NC(=O)C(CCC(=O)O)NC(=O)C(CO)NC(=O)C(CC(=O)O)NC(=O)C(CCC(=O)O)NC(=O)C(CC(C)C)NC(=O)C(CCCNC(=N)N)NC(=O)C(CO)NC(=O)C(CCC(=O)O)NC(=O)C(CC(=O)O)NC(=O)C(CC(C)C)NC(=O)C(Cc6ccccc6)NC(=O)C(CCC(=O)O)NC(=O)C(CO)NC(=O)C(NC(=O)C(CCC(=O)O)NC(=O)C(CC(C)C)NC(=O)C(C)NC(=O)C(CC(=O)O)NC(=O)C(NC(=O)C(CC(=O)O)NC(=O)C(CC(C)C)NC(=O)C(CC(=O)O)NC(=O)C(CO)NC(=O)C(CC(C)C)NC(=O)C(Cc6c[nH]cn6)NC(=O)C(C)NC(=O)C(C)NC(=O)C(CC(=O)O)NC(=O)C(N)CCSC)C(C)CC)C(C)CC)C(C)C)C(C)C)C(C)C)n5)C(C)O)n4)n3)n2)n1)C(=O)O => C=C(NC(=O)C(=C)NC(=O)c1csc(C(=C)NC(=O)c2csc(C3CSC(=O)c4[nH]c5cccc(c5c4C)COC(=O)CCC(NC(=O)c4csc(C(=CC)NC(=O)C(NC(=O)c5csc(C(=C)NC(=O)C(C)NC(=O)C(CO)NC(=O)C(CCSC)NC(=O)C(NC(=O)C(CCCCN)NC(=O)C(C)NC(=O)C(NC(=O)C(NC(=O)C(CCC(=O)O)NC(=O)C(CO)NC(=O)C(CC(=O)O)NC(=O)C(CCC(=O)O)NC(=O)C(CC(C)C)NC(=O)C(CCCNC(=N)N)NC(=O)C(CO)NC(=O)C(CCC(=O)O)NC(=O)C(CC(=O)O)NC(=O)C(CC(C)C)NC(=O)C(Cc6ccccc6)NC(=O)C(CCC(=O)O)NC(=O)C(CO)NC(=O)C(NC(=O)C(CCC(=O)O)NC(=O)C(CC(C)C)NC(=O)C(C)NC(=O)C(CC(=O)O)NC(=O)C(NC(=O)C(CC(=O)O)NC(=O)C(CC(C)C)NC(=O)C(CC(=O)O)NC(=O)C(CO)NC(=O)C(CC(C)C)NC(=O)C(Cc6c[nH]cn6)NC(=O)C(C)NC(=O)C(C)NC(=O)C(CC(=O)O)NC(=O)C(N)CCSC)C(C)CC)C(C)CC)C(C)C)C(C)C)C(C)C)n5)C(C)O)n4)c4nc(cs4)C(=O)N3)n2)n1)C(=O)O (Modifies the nascent nosiheptide precursor peptide NosM.) [intermediate]
  reaction SMARTS: [#6:1]=[#6:2](-[#6:366](-[#8:368])=[#8:367])-[#7:3]-[#6:4](-[#6:6](-[#7:8]-[#6:9](-[#6:11]1:[#7:365]:[#6:14](-[#6:15](-[#7:17]-[#6:18](-[#6:20]2:[#7:364]:[#6:23](-[#6:24](-[#7:39]-[#6:40](-[#6:42]3:[#7:363]:[#6:45](-[#6:46](-[#7:52]-[#6:53](-[#6:55]4:[#7:362]:[#6:58](-[#6:59](-[#7:62]-[#6:63](-[#6:65](-[#6:359](-[#8:361])-[#6:360])-[#7:66]-[#6:67](-[#6:69]5:[#7:358]:[#6:72](-[#6:73](-[#7:75]-[#6:76](-[#6:78](-[#7:80]-[#6:81](-[#6:83](-[#7:86]-[#6:87](-[#6:89](-[#7:94]-[#6:95](-[#6:97](-[#6:355](-[#6:357])-[#6:356])-[#7:98]-[#6:99](-[#6:101](-[#7:107]-[#6:108](-[#6:110](-[#7:112]-[#6:113](-[#6:115](-[#6:352](-[#6:354])-[#6:353])-[#7:116]-[#6:117](-[#6:119](-[#6:349](-[#6:351])-[#6:350])-[#7:120]-[#6:121](-[#6:123](-[#7:129]-[#6:130](-[#6:132](-[#7:135]-[#6:136](-[#6:138](-[#7:143]-[#6:144](-[#6:146](-[#7:152]-[#6:153](-[#6:155](-[#7:160]-[#6:161](-[#6:163](-[#7:171]-[#6:172](-[#6:174](-[#7:177]-[#6:178](-[#6:180](-[#7:186]-[#6:187](-[#6:189](-[#7:194]-[#6:195](-[#6:197](-[#7:202]-[#6:203](-[#6:205](-[#7:213]-[#6:214](-[#6:216](-[#7:222]-[#6:223](-[#6:225](-[#7:228]-[#6:229](-[#6:231](-[#6:345](-[#6:347]-[#6:348])-[#6:346])-[#7:232]-[#6:233](-[#6:235](-[#7:241]-[#6:242](-[#6:244](-[#7:249]-[#6:250](-[#6:252](-[#7:254]-[#6:255](-[#6:257](-[#7:262]-[#6:263](-[#6:265](-[#6:341](-[#6:343]-[#6:344])-[#6:342])-[#7:266]-[#6:267](-[#6:269](-[#7:274]-[#6:275](-[#6:277](-[#7:282]-[#6:283](-[#6:285](-[#7:290]-[#6:291](-[#6:293](-[#7:296]-[#6:297](-[#6:299](-[#7:304]-[#6:305](-[#6:307](-[#7:314]-[#6:315](-[#6:317](-[#7:319]-[#6:320](-[#6:322](-[#7:324]-[#6:325](-[#6:327](-[#7:332]-[#6:333](-[#6:335](-[#6:337]-[#6:338]-[#16:339]-[#6:340])-[#7:336])=[#8:334])-[#6:328]-[#6:329](-[#8:331])=[#8:330])=[#8:326])-[#6:323])=[#8:321])-[#6:318])=[#8:316])-[#6:308]-[#6:309]6:[#7:313]:[#6:312]:[n&H1:311]:[#6:310]:6)=[#8:306])-[#6:300]-[#6:301](-[#6:303])-[#6:302])=[#8:298])-[#6:294]-[#8:295])=[#8:292])-[#6:286]-[#6:287](-[#8:289])=[#8:288])=[#8:284])-[#6:278]-[#6:279](-[#6:281])-[#6:280])=[#8:276])-[#6:270]-[#6:271](-[#8:273])=[#8:272])=[#8:268])=[#8:264])-[#6:258]-[#6:259](-[#8:261])=[#8:260])=[#8:256])-[#6:253])=[#8:251])-[#6:245]-[#6:246](-[#6:248])-[#6:247])=[#8:243])-[#6:236]-[#6:237]-[#6:238](-[#8:240])=[#8:239])=[#8:234])=[#8:230])-[#6:226]-[#8:227])=[#8:224])-[#6:217]-[#6:218]-[#6:219](-[#8:221])=[#8:220])=[#8:215])-[#6:206]-[#6:207]6:[#6:212]:[#6:211]:[#6:210]:[#6:209]:[#6:208]:6)=[#8:204])-[#6:198]-[#6:199](-[#6:201])-[#6:200])=[#8:196])-[#6:190]-[#6:191](-[#8:193])=[#8:192])=[#8:188])-[#6:181]-[#6:182]-[#6:183](-[#8:185])=[#8:184])=[#8:179])-[#6:175]-[#8:176])=[#8:173])-[#6:164]-[#6:165]-[#6:166]-[#7:167]-[#6:168](-[#7:170])=[#7:169])=[#8:162])-[#6:156]-[#6:157](-[#6:159])-[#6:158])=[#8:154])-[#6:147]-[#6:148]-[#6:149](-[#8:151])=[#8:150])=[#8:145])-[#6:139]-[#6:140](-[#8:142])=[#8:141])=[#8:137])-[#6:133]-[#8:134])=[#8:131])-[#6:124]-[#6:125]-[#6:126](-[#8:128])=[#8:127])=[#8:122])=[#8:118])=[#8:114])-[#6:111])=[#8:109])-[#6:102]-[#6:103]-[#6:104]-[#6:105]-[#7:106])=[#8:100])=[#8:96])-[#6:90]-[#6:91]-[#16:92]-[#6:93])=[#8:88])-[#6:84]-[#8:85])=[#8:82])-[#6:79])=[#8:77])=[#6:74]):[#16:71]:[#6:70]:5)=[#8:68])=[#8:64])=[#6:60]-[#6:61]):[#16:57]:[#6:56]:4)=[#8:54])-[#6:47]-[#6:48]-[#6:49](-[#8:51])=[#8:50]):[#16:44]:[#6:43]:3)=[#8:41])-[#6:25]-[#16:26]-[#6:27](-[#6:29]3:[#6:37](-[#6:38]):[#6:36]4:[#6:31](:[#6:32]:[#6:33]:[#6:34]:[#6:35]:4):[n&H1:30]:3)=[#8:28]):[#16:22]:[#6:21]:2)=[#8:19])=[#6:16]):[#16:13]:[#6:12]:1)=[#8:10])=[#6:7])=[#8:5]>>[#6:1]=[#6:2](-[#6:366](-[#8:368])=[#8:367])-[#7:3]-[#6:4](-[#6:6](-[#7:8]-[#6:9](-[#6:11]1:[#7:365]:[#6:14](-[#6:15](-[#7:17]-[#6:18](-[#6:20]2:[#7:364]:[#6:23](-[#6:24]3-[#7:39]-[#6:40](-[#6:42]4:[#7:363]:[#6:45](-[#6:46](-[#7:52]-[#6:53](-[#6:55]5:[#7:362]:[#6:58](-[#6:59](-[#7:62]-[#6:63](-[#6:65](-[#6:359](-[#8:361])-[#6:360])-[#7:66]-[#6:67](-[#6:69]6:[#7:358]:[#6:72](-[#6:73](-[#7:75]-[#6:76](-[#6:78](-[#7:80]-[#6:81](-[#6:83](-[#7:86]-[#6:87](-[#6:89](-[#7:94]-[#6:95](-[#6:97](-[#6:355](-[#6:357])-[#6:356])-[#7:98]-[#6:99](-[#6:101](-[#7:107]-[#6:108](-[#6:110](-[#7:112]-[#6:113](-[#6:115](-[#6:352](-[#6:354])-[#6:353])-[#7:116]-[#6:117](-[#6:119](-[#6:349](-[#6:351])-[#6:350])-[#7:120]-[#6:121](-[#6:123](-[#7:129]-[#6:130](-[#6:132](-[#7:135]-[#6:136](-[#6:138](-[#7:143]-[#6:144](-[#6:146](-[#7:152]-[#6:153](-[#6:155](-[#7:160]-[#6:161](-[#6:163](-[#7:171]-[#6:172](-[#6:174](-[#7:177]-[#6:178](-[#6:180](-[#7:186]-[#6:187](-[#6:189](-[#7:194]-[#6:195](-[#6:197](-[#7:202]-[#6:203](-[#6:205](-[#7:213]-[#6:214](-[#6:216](-[#7:222]-[#6:223](-[#6:225](-[#7:228]-[#6:229](-[#6:231](-[#6:345](-[#6:347]-[#6:348])-[#6:346])-[#7:232]-[#6:233](-[#6:235](-[#7:241]-[#6:242](-[#6:244](-[#7:249]-[#6:250](-[#6:252](-[#7:254]-[#6:255](-[#6:257](-[#7:262]-[#6:263](-[#6:265](-[#6:341](-[#6:343]-[#6:344])-[#6:342])-[#7:266]-[#6:267](-[#6:269](-[#7:274]-[#6:275](-[#6:277](-[#7:282]-[#6:283](-[#6:285](-[#7:290]-[#6:291](-[#6:293](-[#7:296]-[#6:297](-[#6:299](-[#7:304]-[#6:305](-[#6:307](-[#7:314]-[#6:315](-[#6:317](-[#7:319]-[#6:320](-[#6:322](-[#7:324]-[#6:325](-[#6:327](-[#7:332]-[#6:333](-[#6:335](-[#6:337]-[#6:338]-[#16:339]-[#6:340])-[#7:336])=[#8:334])-[#6:328]-[#6:329](-[#8:331])=[#8:330])=[#8:326])-[#6:323])=[#8:321])-[#6:318])=[#8:316])-[#6:308]-[#6:309]7:[#7:313]:[#6:312]:[n&H1:311]:[#6:310]:7)=[#8:306])-[#6:300]-[#6:301](-[#6:303])-[#6:302])=[#8:298])-[#6:294]-[#8:295])=[#8:292])-[#6:286]-[#6:287](-[#8:289])=[#8:288])=[#8:284])-[#6:278]-[#6:279](-[#6:281])-[#6:280])=[#8:276])-[#6:270]-[#6:271](-[#8:273])=[#8:272])=[#8:268])=[#8:264])-[#6:258]-[#6:259](-[#8:261])=[#8:260])=[#8:256])-[#6:253])=[#8:251])-[#6:245]-[#6:246](-[#6:248])-[#6:247])=[#8:243])-[#6:236]-[#6:237]-[#6:238](-[#8:240])=[#8:239])=[#8:234])=[#8:230])-[#6:226]-[#8:227])=[#8:224])-[#6:217]-[#6:218]-[#6:219](-[#8:221])=[#8:220])=[#8:215])-[#6:206]-[#6:207]7:[#6:208]:[#6:209]:[#6:210]:[#6:211]:[#6:212]:7)=[#8:204])-[#6:198]-[#6:199](-[#6:200])-[#6:201])=[#8:196])-[#6:190]-[#6:191](-[#8:193])=[#8:192])=[#8:188])-[#6:181]-[#6:182]-[#6:183](-[#8:185])=[#8:184])=[#8:179])-[#6:175]-[#8:176])=[#8:173])-[#6:164]-[#6:165]-[#6:166]-[#7:167]-[#6:168](-[#7:170])=[#7:169])=[#8:162])-[#6:156]-[#6:157](-[#6:158])-[#6:159])=[#8:154])-[#6:147]-[#6:148]-[#6:149](-[#8:151])=[#8:150])=[#8:145])-[#6:139]-[#6:140](-[#8:142])=[#8:141])=[#8:137])-[#6:133]-[#8:134])=[#8:131])-[#6:124]-[#6:125]-[#6:126](-[#8:128])=[#8:127])=[#8:122])=[#8:118])=[#8:114])-[#6:111])=[#8:109])-[#6:102]-[#6:103]-[#6:104]-[#6:105]-[#7:106])=[#8:100])=[#8:96])-[#6:90]-[#6:91]-[#16:92]-[#6:93])=[#8:88])-[#6:84]-[#8:85])=[#8:82])-[#6:79])=[#8:77])=[#6:74]):[#16:71]:[#6:70]:6)=[#8:68])=[#8:64])=[#6:60]-[#6:61]):[#16:57]:[#6:56]:5)=[#8:54])-[#6:47]-[#6:48]-[#6:49](-[#8:51]-[#6]-[#6:35]5:[#6:36]6:[#6:37](-[#6:38]):[#6:29](:[n&H1:30]:[#6:31]:6:[#6:32]:[#6:33]:[#6:34]:5)-[#6:27](=[#8:28])-[#16:26]-[#6:25]-3)=[#8:50]):[#16:44]:[#6:43]:4)=[#8:41]):[#16:22]:[#6:21]:2)=[#8:19])=[#6:16]):[#16:13]:[#6:12]:1)=[#8:10])=[#6:7])=[#8:5]
  evidence: Heterologous expression, In vitro assay, Knock-out studies; doi:10.1021/jacs.5c03922

References: doi:10.1021/jacs.5c03922, doi:10.1021/cb900133x